Regulated entity: Muscle cell-specific SWI/SNF SMARCA4 variant
Type: complex
Organism: Homo sapiens
Identifier: SIGNOR-C483
Members: ARID1A, ACTL6B, SMARCA4, ACTB, SMARCB1, SMARCD3, SMARCC2, DPF3, SMARCC1, SMARCD2, SMARCE1, SMARCD1

Curated causal relations that act on it:
ACTB (Actin, cytoplasmic 1) is a component of Muscle cell-specific SWI/SNF SMARCA4 variant (complex).
  Evidence (PMID 11073988; Homo sapiens, muscle): We have also found that, of the two human SWI/2/SNF2 family-related ATPases, the PBAF complex contains only BRG1 but not hbrm (Xue et al., submitted). In contrast, the BAF complex isolated by BAF250 can include either BRG1 or hbrm (Fig. (Fig.4b).4b). These data underscore the distinctness of the two human complexes and suggest that BAF250 is a signature subunit that may confer specificity to the BAF complex.

ACTL6B (Actin-like protein 6B) is a component of Muscle cell-specific SWI/SNF SMARCA4 variant (complex).
  Evidence (PMID 11073988; Homo sapiens, muscle): We have also found that, of the two human SWI/2/SNF2 family-related ATPases, the PBAF complex contains only BRG1 but not hbrm (Xue et al., submitted). In contrast, the BAF complex isolated by BAF250 can include either BRG1 or hbrm (Fig. (Fig.4b).4b). These data underscore the distinctness of the two human complexes and suggest that BAF250 is a signature subunit that may confer specificity to the BAF complex.

ARID1A (AT-rich interactive domain-containing protein 1A) is a component of Muscle cell-specific SWI/SNF SMARCA4 variant (complex).
  Evidence (PMID 11073988; Homo sapiens, muscle): We have also found that, of the two human SWI/2/SNF2 family-related ATPases, the PBAF complex contains only BRG1 but not hbrm (Xue et al., submitted). In contrast, the BAF complex isolated by BAF250 can include either BRG1 or hbrm (Fig. (Fig.4b).4b). These data underscore the distinctness of the two human complexes and suggest that BAF250 is a signature subunit that may confer specificity to the BAF complex.

DPF3 (Zinc finger protein DPF3) is a component of Muscle cell-specific SWI/SNF SMARCA4 variant (complex).
  Evidence (PMID 11073988; Homo sapiens, muscle): We have also found that, of the two human SWI/2/SNF2 family-related ATPases, the PBAF complex contains only BRG1 but not hbrm (Xue et al., submitted). In contrast, the BAF complex isolated by BAF250 can include either BRG1 or hbrm (Fig. (Fig.4b).4b). These data underscore the distinctness of the two human complexes and suggest that BAF250 is a signature subunit that may confer specificity to the BAF complex.

SMARCA4 (SWI/SNF-related matrix-associated actin-dependent regulator of chromatin subfamily A member 4) is a component of Muscle cell-specific SWI/SNF SMARCA4 variant (complex).
  Evidence (PMID 11073988; Homo sapiens, muscle): We have also found that, of the two human SWI/2/SNF2 family-related ATPases, the PBAF complex contains only BRG1 but not hbrm (Xue et al., submitted). In contrast, the BAF complex isolated by BAF250 can include either BRG1 or hbrm (Fig. (Fig.4b).4b). These data underscore the distinctness of the two human complexes and suggest that BAF250 is a signature subunit that may confer specificity to the BAF complex.

SMARCB1 (SWI/SNF-related matrix-associated actin-dependent regulator of chromatin subfamily B member 1) is a component of Muscle cell-specific SWI/SNF SMARCA4 variant (complex).
  Evidence (PMID 11073988; Homo sapiens, muscle): We have also found that, of the two human SWI/2/SNF2 family-related ATPases, the PBAF complex contains only BRG1 but not hbrm (Xue et al., submitted). In contrast, the BAF complex isolated by BAF250 can include either BRG1 or hbrm (Fig. (Fig.4b).4b). These data underscore the distinctness of the two human complexes and suggest that BAF250 is a signature subunit that may confer specificity to the BAF complex.

SMARCC1 (SWI/SNF complex subunit SMARCC1) is a component of Muscle cell-specific SWI/SNF SMARCA4 variant (complex).
  Evidence (PMID 11073988; Homo sapiens, muscle): We have also found that, of the two human SWI/2/SNF2 family-related ATPases, the PBAF complex contains only BRG1 but not hbrm (Xue et al., submitted). In contrast, the BAF complex isolated by BAF250 can include either BRG1 or hbrm (Fig. (Fig.4b).4b). These data underscore the distinctness of the two human complexes and suggest that BAF250 is a signature subunit that may confer specificity to the BAF complex.

SMARCC2 (SWI/SNF complex subunit SMARCC2) is a component of Muscle cell-specific SWI/SNF SMARCA4 variant (complex).
  Evidence (PMID 11073988; Homo sapiens, muscle): We have also found that, of the two human SWI/2/SNF2 family-related ATPases, the PBAF complex contains only BRG1 but not hbrm (Xue et al., submitted). In contrast, the BAF complex isolated by BAF250 can include either BRG1 or hbrm (Fig. (Fig.4b).4b). These data underscore the distinctness of the two human complexes and suggest that BAF250 is a signature subunit that may confer specificity to the BAF complex.

SMARCD1 (SWI/SNF-related matrix-associated actin-dependent regulator of chromatin subfamily D member 1) is a component of Muscle cell-specific SWI/SNF SMARCA4 variant (complex).
  Evidence (PMID 11073988; Homo sapiens, muscle): We have also found that, of the two human SWI/2/SNF2 family-related ATPases, the PBAF complex contains only BRG1 but not hbrm (Xue et al., submitted). In contrast, the BAF complex isolated by BAF250 can include either BRG1 or hbrm (Fig. (Fig.4b).4b). These data underscore the distinctness of the two human complexes and suggest that BAF250 is a signature subunit that may confer specificity to the BAF complex.

SMARCD2 (SWI/SNF-related matrix-associated actin-dependent regulator of chromatin subfamily D member 2) is a component of Muscle cell-specific SWI/SNF SMARCA4 variant (complex).
  Evidence (PMID 11073988; Homo sapiens, muscle): We have also found that, of the two human SWI/2/SNF2 family-related ATPases, the PBAF complex contains only BRG1 but not hbrm (Xue et al., submitted). In contrast, the BAF complex isolated by BAF250 can include either BRG1 or hbrm (Fig. (Fig.4b).4b). These data underscore the distinctness of the two human complexes and suggest that BAF250 is a signature subunit that may confer specificity to the BAF complex.

SMARCD3 (SWI/SNF-related matrix-associated actin-dependent regulator of chromatin subfamily D member 3) is a component of Muscle cell-specific SWI/SNF SMARCA4 variant (complex).
  Evidence (PMID 11073988; Homo sapiens, muscle): We have also found that, of the two human SWI/2/SNF2 family-related ATPases, the PBAF complex contains only BRG1 but not hbrm (Xue et al., submitted). In contrast, the BAF complex isolated by BAF250 can include either BRG1 or hbrm (Fig. (Fig.4b).4b). These data underscore the distinctness of the two human complexes and suggest that BAF250 is a signature subunit that may confer specificity to the BAF complex.

SMARCE1 (SWI/SNF-related matrix-associated actin-dependent regulator of chromatin subfamily E member 1) is a component of Muscle cell-specific SWI/SNF SMARCA4 variant (complex).
  Evidence (PMID 11073988; Homo sapiens, muscle): We have also found that, of the two human SWI/2/SNF2 family-related ATPases, the PBAF complex contains only BRG1 but not hbrm (Xue et al., submitted). In contrast, the BAF complex isolated by BAF250 can include either BRG1 or hbrm (Fig. (Fig.4b).4b). These data underscore the distinctness of the two human complexes and suggest that BAF250 is a signature subunit that may confer specificity to the BAF complex.